MNXR192797: L-glutamate--[L-glutamyl-carrier protein] ligase

Reaction: L-Glutamyl-[peptidyl-carrier protein] + AMP = Peptidyl-carrier protein + L-glutamyl-5'-AMP
Not balanced or not checked.
Compounds:
- L-Glutamyl-[peptidyl-carrier protein] (MNXM1133752; keggC:C22367), C5H8NO3S*, charge 0, SMILES [*]SC(=O)[C@@H](N)CCC(=O)O
- AMP (MNXM728294; chebi:456215), C10H12N5O7P, charge -2, SMILES NC1=NC=NC2=C1N=CN2[C@@H]1O[C@H](COP(=O)([O-])[O-])[C@@H](O)[C@H]1O
- Peptidyl-carrier protein (MNXM162583; keggC:C21097), H4S*, charge 0, SMILES [H]S[*]([H])([H])[H]
- L-glutamyl-5'-AMP (MNXM747803; chebi:144941), C15H20N6O10P, charge -1, SMILES NC1=NC=NC2=C1N=CN2[C@@H]1O[C@H](COP(=O)([O-])OC(=O)[C@@H]([NH3+])CCC(=O)[O-])[C@@H](O)[C@H]1O
EC numbers: 6.2.1.68 (L-glutamate--[L-glutamyl-carrier protein] ligase)

The same reaction in each source database:
- KEGG R12729: (L-Glutamyl)adenylate + Peptidyl-carrier protein <=> AMP + L-Glutamyl-[peptidyl-carrier protein]
